CDCA7 (Homo sapiens): relations recorded in Comparative Toxicogenomics Database
Gene-to-gene relations here were derived automatically, often by joining two papers through a shared chemical. They need not mean that one gene acts on the other.

CDCA7 has its expression controlled by INS [PMID 28628672]; NOG [PMID 27188386]; PPARA [PMID 19710929].
CDCA7 is affected by (-)-demecolcine [PMID 23649840]; 17beta-estradiol [PMID 31614463, 36828454]; 2,3,7,8-tetrachlorodibenzodioxine [PMID 20106945, 21570461, 21632981, 22574217, 26159488]; 3-isobutyl-1-methyl-7H-xanthine [PMID 28628672]; Copper [PMID 20971185]; N(alpha)-methyl-L-tryptophan [PMID 31054353]; S-(1,2-dichlorovinyl)-L-cysteine [PMID 35811015]; Vincristine [PMID 23649840]; acrolein [PMID 32699268]; acrylamide [PMID 32763439]; afimoxifene [PMID 21233418]; aflatoxin B1 [PMID 20106945, 21641981, 22100608, 23630614, 25378103]; aflatoxin M1 [PMID 30928695]; all-trans-retinoic acid [PMID 23830798, 33167477]; alpha-pinene [PMID 32699268]; aristolochic acid A [PMID 33212167]; azathioprine [PMID 22623647]; benzo[a]pyrene [PMID 20064835, 20106945, 21632981, 22610609, 26238291, 32234424 and 1 more]; benzo[a]pyrene diol epoxide I [PMID 20382639]; bis(2-chloroethyl) sulfide [PMID 25102026]; bisphenol A [PMID 21786754, 25181051, 28628672, 30903817, 36828454]; bisphenol F [PMID 28628672]; calcitriol [PMID 21592394]; cisplatin [PMID 27392435]; copper(II) sulfate [PMID 19549813].
CDCA7 is affected by cyclosporin A [PMID 20106945, 25562108]; dexamethasone [PMID 28628672]; dioxygen [PMID 26516004]; dorsomorphin [PMID 27188386]; endosulfan [PMID 26159488]; estrogen [PMID 21233418]; formaldehyde [PMID 23649840]; hydroquinone [PMID 31256213]; indometacin [PMID 28628672]; lead(0) [PMID 28903495]; lipopolysaccharide [PMID 35811015]; menadione [PMID 20044591]; methcathinone [PMID 22303338]; methylisothiazolinone [PMID 31629900]; ozone [PMID 32699268]; paclitaxel [PMID 18058816]; paracetamol [PMID 26690555]; phenethyl isothiocyanate [PMID 26678675]; pirinixic acid [PMID 19710929]; progesterone [PMID 21795739, 23018184]; silicon dioxide [PMID 23806026]; sodium arsenite [PMID 29301061, 34032870]; testosterone [PMID 21592394]; thapsigargin [PMID 22378314]; trichostatin A [PMID 24935251, 26272509, 27188386].
CDCA7 is affected by triclosan [PMID 29596926, 30510588]; troglitazone [PMID 19140230]; tunicamycin [PMID 17127020, 22378314]; urethane [PMID 28818685]; valproic acid [PMID 15901671, 20421339, 20546886, 21427059, 23179753, 24383497 and 3 more]; volatile organic compound [PMID 32699268]; zearalenone [PMID 36828454]; zoledronic acid [PMID 24714768].